One subsystem of OptFlux repository model iLC915, a genome-scale metabolic model of Komagataella phaffii GS115: 107 reactions and 25 genes.

reaction | equation | compartment | EC | gene rule | PMID
Octadecanoic acid mitochondrial transport | Octadecanoic acid_C18H36O2 [mitochondria] ⇌ Octadecanoic acid_C18H36O2 [cytoplasm] | several | - | - | -
Tetradecanoic acid mitochondrial transport | Tetradecanoic acid_C14H28O2 [mitochondria] ⇌ Tetradecanoic acid_C14H28O2 [cytoplasm] | several | - | - | -
Oxygen mitochondrial transport | Oxygen_O2 [cytoplasm] ⇌ Oxygen_O2 [mitochondria] | several | - | - | -
Dodecanoic acid mitochondrial transport | Dodecanoic acid_C12H24O2 [mitochondria] ⇌ Dodecanoic acid_C12H24O2 [cytoplasm] | several | - | - | -
coproporphyrinogen III mitochondrial permease | Coproporphyrinogen III_C36H44N4O8 [cytoplasm] ⇌ Coproporphyrinogen III_C36H44N4O8 [mitochondria] | several | - | - | -
Hexadecanoic acid mitochondrial transport | Hexadecanoic acid_C16H32O2 [mitochondria] ⇌ Hexadecanoic acid_C16H32O2 [cytoplasm] | several | - | - | -
5-aminolevulinate mitochondrial permease | 5-Aminolevulinate_C5H9NO3 [mitochondria] ⇌ 5-Aminolevulinate_C5H9NO3 [cytoplasm] | several | - | - | -
acetylcarnitine/carnitine mitochondrial shuttle | Carnitine_C7H16NO3 [cytoplasm] + O-Acetylcarnitine_C9H18NO4 [mitochondria] ⇌ Carnitine_C7H16NO3 [mitochondria] + O-Acetylcarnitine_C9H18NO4 [cytoplasm] | several | - | PAS_chr3_0069 | -
L-Serine mitochondrial permease | L-Serine_C3H7NO3 [cytoplasm] ⇌ L-Serine_C3H7NO3 [mitochondria] | several | - | PAS_chr3_0434 | -
dihydroorotate mitochondrial permease | (S)-Dihydroorotate_C5H6N2O4 [cytoplasm] ⇌ (S)-Dihydroorotate_C5H6N2O4 [mitochondria] | several | - | - | -
carbamoyl phosphate mitochondrial permease | Carbamoyl phosphate_CH4NO5P [cytoplasm] ⇌ Carbamoyl phosphate_CH4NO5P [mitochondria] | several | - | - | -
glycine mitochondrial permease | Glycine_C2H5NO2 [cytoplasm] ⇌ Glycine_C2H5NO2 [mitochondria] | several | - | PAS_chr3_0434 | -
Fe2+ mitochondrial transport | Fe2+_Fe [cytoplasm] ⇌ Fe2+_Fe [mitochondria] | several | - | - | -
Glycerone phosphate mitochondrial transport | Glycerone phosphate_C3H7O6P [mitochondria] ⇌ Glycerone phosphate_C3H7O6P [cytoplasm] | several | - | - | -
Pyruvate mitochondrial permease | Pyruvate_C3H4O3 [cytoplasm] ⇌ Pyruvate_C3H4O3 [mitochondria] | several | - | - | -
L-isoleucine mitochondrial permease | L-Isoleucine_C6H13NO2 [cytoplasm] ⇌ L-Isoleucine_C6H13NO2 [mitochondria] | several | - | PAS_chr3_0434 | -
L-threonine mitochondrial permease | L-Threonine_C4H9NO3 [cytoplasm] ⇌ L-Threonine_C4H9NO3 [mitochondria] | several | - | PAS_chr3_0434 | -
L-proline mitochondrial permease | L-Proline_C5H9NO2 [cytoplasm] ⇌ L-Proline_C5H9NO2 [mitochondria] | several | - | PAS_chr3_0434 | -
2-phenylethanol mitochondrial membrane diffusion | 2-Phenylethanol_C8H10O [cytoplasm] ⇌ 2-Phenylethanol_C8H10O [mitochondria] | several | - | - | -
H2O mitochondrial membrane diffusion | H2O_H2O [mitochondria] ⇌ H2O_H2O [cytoplasm] | several | - | - | -
Mitochondrial pyrimidine nucleotide transporter | ADP_C10H15N5O10P2 [cytoplasm] + ATP_C10H16N5O13P3 [mitochondria] + Orthophosphate_H3PO4 [cytoplasm] + H2O_H2O [mitochondria] + H+_H [cytoplasm] ⇌ Orthophosphate_H3PO4 [mitochondria] + ADP_C10H15N5O10P2 [mitochondria] + H2O_H2O [cytoplasm] + H+_H [mitochondria] + ATP_C10H16N5O13P3 [cytoplasm] | several | - | PAS_chr1-4_0423 or PAS_chr4_0210 | -
(S)-Lactate mitochondrial transport | (S)-Lactate_C3H6O3 [cytoplasm] + H+_H [mitochondria] ⇌ (S)-Lactate_C3H6O3 [mitochondria] + H+_H [cytoplasm] | several | - | - | -
Ornithine transporter of the mitochondrial inner membrane, exports ornithine from mitochondria as pa | L-Ornithine_C5H12N2O2 [cytoplasm] + H+_H [mitochondria] ⇌ L-Ornithine_C5H12N2O2 [mitochondria] + H+_H [cytoplasm] | several | - | PAS_chr2-1_0530 or PAS_chr3_0100 | -
(R)-Lactate mitochondrial transport | H+_H [mitochondria] + (R)-Lactate_C3H6O3 [cytoplasm] ⇌ (R)-Lactate_C3H6O3 [mitochondria] + H+_H [cytoplasm] | several | - | - | -
phosphate mitochondrial permease | Orthophosphate_H3PO4 [cytoplasm] + H+_H [mitochondria] ⇌ Orthophosphate_H3PO4 [mitochondria] + H+_H [cytoplasm] | several | - | PAS_chr1-4_0615 | -
Mitochondrial inner membrane transporter, transports oxaloacetate, sulfate, and thiosulfate | Oxaloacetate_C4H4O5 [cytoplasm] + H+_H [cytoplasm] ⇌ H+_H [mitochondria] + Oxaloacetate_C4H4O5 [mitochondria] | several | - | PAS_chr1-1_0081 | -
Mitochondrial pyrimidine nucleotide transporter | UMP_C9H13N2O9P [mitochondria] + UTP_C9H15N2O15P3 [cytoplasm] + H+_H [cytoplasm] ⇌ H+_H [mitochondria] + UMP_C9H13N2O9P [cytoplasm] + UTP_C9H15N2O15P3 [mitochondria] | several | - | PAS_chr1-4_0423 | -
Mitochondrial GTP/GDP transporter | GTP_C10H16N5O14P3 [cytoplasm] + GDP_C10H15N5O11P2 [mitochondria] + H+_H [cytoplasm] ⇌ GTP_C10H16N5O14P3 [mitochondria] + GDP_C10H15N5O11P2 [cytoplasm] + H+_H [mitochondria] | several | - | PAS_chr3_0255 | -
Mitochondrial dicarboxylate carrier, integral membrane protein | Orthophosphate_H3PO4 [mitochondria] + Succinate_C4H6O4 [cytoplasm] ⇌ Orthophosphate_H3PO4 [cytoplasm] + Succinate_C4H6O4 [mitochondria] | several | - | PAS_chr4_0877 | -
malate/succinate mitochondrial shuttle | Succinate_C4H6O4 [mitochondria] + (S)-Malate_C4H6O5 [cytoplasm] ⇌ (S)-Malate_C4H6O5 [mitochondria] + Succinate_C4H6O4 [cytoplasm] | several | - | PAS_chr1-1_0401 or PAS_chr4_0877 | -
phosphate/succinate mitochondrial shuttle | Orthophosphate_H3PO4 [mitochondria] + Succinate_C4H6O4 [cytoplasm] ⇌ Orthophosphate_H3PO4 [cytoplasm] + Succinate_C4H6O4 [mitochondria] | several | - | PAS_chr2-1_0166 | -
Mitochondrial succinate-fumarate transporter | Succinate_C4H6O4 [cytoplasm] + Fumarate_C4H4O4 [mitochondria] ⇌ Succinate_C4H6O4 [mitochondria] + Fumarate_C4H4O4 [cytoplasm] | several | - | (PAS_chr4_0877 or PAS_chr4_0688) or PAS_chr2-1_0166 | -
phosphate/malate mitochondrial shuttle | Orthophosphate_H3PO4 [mitochondria] + (S)-Malate_C4H6O5 [cytoplasm] ⇌ Orthophosphate_H3PO4 [cytoplasm] + (S)-Malate_C4H6O5 [mitochondria] | several | - | PAS_chr1-1_0402 | -
Mitochondrial inner membrane citrate transporter | Citrate_C6H8O7 [mitochondria] + (S)-Malate_C4H6O5 [cytoplasm] ⇌ (S)-Malate_C4H6O5 [mitochondria] + Citrate_C6H8O7 [cytoplasm] | several | - | (PAS_chr3_0177 or PAS_chr1-4_0420) or PAS_chr3_0769 | -
citrate/isocitrate mitochondrial shuttle | Isocitrate_C6H8O7 [mitochondria] + Citrate_C6H8O7 [cytoplasm] ⇌ Citrate_C6H8O7 [mitochondria] + Isocitrate_C6H8O7 [cytoplasm] | several | - | PAS_chr3_0177 or PAS_chr3_0769 | -
Water mitochondrial permease | H2O_H2O [mitochondria] ⇌ H2O_H2O [cytoplasm] | several | - | - | -
CO2 mitochondrial membrane diffusion | CO2_CO2 [mitochondria] ⇌ CO2_CO2 [cytoplasm] | several | - | - | -
Phosphatidylserine mitochondrial transport | Phosphatidylserine_C8H12NO10PR2 [cytoplasm] ⇌ Phosphatidylserine_C8H12NO10PR2 [mitochondria] | several | - | - | -
2-dehydropantoate mitochondrial permease | 2-Dehydropantoate_C6H10O4 [cytoplasm] ⇌ 2-Dehydropantoate_C6H10O4 [mitochondria] | several | - | - | -
5-methyltetrahydrofolate mitochondrial permease | 5-Methyltetrahydrofolate_C20H25N7O6 [cytoplasm] ⇌ 5-Methyltetrahydrofolate_C20H25N7O6 [mitochondria] | several | - | - | -
N2-acetyl-L-ornithine mitochondrial permease | N-Acetylornithine_C7H14N2O3 [cytoplasm] ⇌ N-Acetylornithine_C7H14N2O3 [mitochondria] | several | - | - | -
O-acetyl-L-serine mitochondrial permease | O-Acetyl-L-serine_C5H9NO4 [cytoplasm] ⇌ O-Acetyl-L-serine_C5H9NO4 [mitochondria] | several | - | - | -
L-Alanine mitochondrial permease | L-Alanine_C3H7NO2 [cytoplasm] ⇌ L-Alanine_C3H7NO2 [mitochondria] | several | - | PAS_chr3_0434 | -
2-oxobutanoate mitochondrial permease | 2-Oxobutanoate_C4H6O3 [cytoplasm] ⇌ 2-Oxobutanoate_C4H6O3 [mitochondria] | several | - | - | -
L-kynurenine mitochondrial permease | L-Kynurenine_C10H12N2O3 [cytoplasm] ⇌ L-Kynurenine_C10H12N2O3 [mitochondria] | several | - | - | -
Glutathione mitochondrial transport | Glutathione_C10H17N3O6S [mitochondria] ⇌ Glutathione_C10H17N3O6S [cytoplasm] | several | - | - | -
2-isopropylmalate mitochondrial permease | 2-Isopropylmalate_C7H12O5 [cytoplasm] ⇌ 2-Isopropylmalate_C7H12O5 [mitochondria] | several | - | - | -
tetrahydrofolate mitochondrial permease | Tetrahydrofolate_C19H23N7O6 [cytoplasm] ⇌ Tetrahydrofolate_C19H23N7O6 [mitochondria] | several | - | - | -
lactaldehyd mitochondrial permease | Lactaldehyde_C3H6O2 [cytoplasm] ⇌ Lactaldehyde_C3H6O2 [mitochondria] | several | - | - | -
S-adenosylmethionine transporter of the mitochondrial inner membrane, member of the mitochondrial ca | S-Adenosyl-L-methionine_C15H22N6O5S [cytoplasm] ⇌ S-Adenosyl-L-methionine_C15H22N6O5S [mitochondria] | several | - | PAS_chr3_0036 | -
propionate mitochondrial permease | Propionate_C3H6O2 [cytoplasm] ⇌ Propionate_C3H6O2 [mitochondria] | several | - | - | -
dihydrofolate mitochondrial permease | Dihydrofolate_C19H21N7O6 [cytoplasm] ⇌ Dihydrofolate_C19H21N7O6 [mitochondria] | several | - | - | -
(S)-3-hydroxy-3-methylglutaryl-CoA mitochondrial permease | (S)-3-Hydroxy-3-methylglutaryl-CoA_C27H44N7O20P3S [cytoplasm] ⇌ (S)-3-Hydroxy-3-methylglutaryl-CoA_C27H44N7O20P3S [mitochondria] | several | - | - | -
S-adenosyl-L-homocysteine mitochondrial permease | S-Adenosyl-L-homocysteine_C14H20N6O5S [cytoplasm] ⇌ S-Adenosyl-L-homocysteine_C14H20N6O5S [mitochondria] | several | - | - | -
Protein required for transport of flavin adenine dinucleotide (FAD) | FMN_C17H21N4O9P [mitochondria] + FAD_C27H33N9O15P2 [cytoplasm] ⇌ FMN_C17H21N4O9P [cytoplasm] + FAD_C27H33N9O15P2 [mitochondria] | several | - | PAS_chr3_0429 | -
(S)-Methylmalonate semialdehyde transport to the mitochondria | (S)-Methylmalonate semialdehyde_C4H6O3 [cytoplasm] ⇌ (S)-Methylmalonate semialdehyde_C4H6O3 [mitochondria] | several | - | - | -
Mitochondrial membrane transporter | 2-(alpha-Hydroxyethyl)thiamine diphosphate_C14H23N4O8P2S [cytoplasm] ⇌ 2-(alpha-Hydroxyethyl)thiamine diphosphate_C14H23N4O8P2S [mitochondria] | several | - | PAS_chr3_0756 | -
Exports 2-oxoadipate and 2-oxoglutarate from the mitochond | 2-Oxoglutarate_C5H6O5 [cytoplasm] + 2-Oxoadipate_C6H8O5 [mitochondria] ⇌ 2-Oxoadipate_C6H8O5 [cytoplasm] + 2-Oxoglutarate_C5H6O5 [mitochondria] | several | - | PAS_chr3_0040 | -
(R)-2-Hydroxybutane-1,2,4-tricarboxylate mitochondrial transport | (R)-2-Hydroxybutane-1,2,4-tricarboxylate_C7H10O7 [cytoplasm] ⇌ (R)-2-Hydroxybutane-1,2,4-tricarboxylate_C7H10O7 [mitochondria] | several | - | - | -
Phosphatidylethanolamine mitochondrial transport | Phosphatidylethanolamine_C7H12NO8PR2 [mitochondria] ⇌ Phosphatidylethanolamine_C7H12NO8PR2 [cytoplasm] | several | - | - | -
Mitochondrial carrier protein involved in the accumulation of CoA in the mitochondrial matrix | CoA_C21H36N7O16P3S [cytoplasm] ⇌ CoA_C21H36N7O16P3S [mitochondria] | several | - | PAS_chr1-3_0250 | -
Mitochondrial NAD+ transporter, involved in the transport of NAD+ into the mitochondria | NAD+_C21H28N7O14P2 [cytoplasm] ⇌ NAD+_C21H28N7O14P2 [mitochondria] | several | - | PAS_chr2-1_0419 or PAS_chr3_0099 | -
H2S mitochondrial membrane diffusion | H2S_H2S [cytoplasm] ⇌ H2S_H2S [mitochondria] | several | - | PAS_chr1-1_0081 | -
NH3 mitochondrial membrane diffusion | NH3_NH3 [cytoplasm] ⇌ NH3_NH3 [mitochondria] | several | - | - | -
acetoacetate mitochondrial membrane diffusion | Acetoacetate_C4H6O3 [cytoplasm] ⇌ Acetoacetate_C4H6O3 [mitochondria] | several | - | - | -
acetate mitochondrial membrane diffusion | Acetate_C2H4O2 [cytoplasm] ⇌ Acetate_C2H4O2 [mitochondria] | several | - | - | -
acetaldehyde mitochondrial membrane diffusion | Acetaldehyde_C2H4O [cytoplasm] ⇌ Acetaldehyde_C2H4O [mitochondria] | several | - | - | -
ethanol mitochondrial membrane diffusion | Ethanol_C2H6O [cytoplasm] ⇌ Ethanol_C2H6O [mitochondria] | several | - | - | -
all-trans-Hexaprenyl diphosphate Mitochondrial permease | all-trans-Hexaprenyl diphosphate_C30H52O7P2 [cytoplasm] ⇌ all-trans-Hexaprenyl diphosphate_C30H52O7P2 [mitochondria] | several | - | - | -
4-Hydroxybenzoate Mitochondrial permease | 4-Hydroxybenzoate_C7H6O3 [cytoplasm] ⇌ 4-Hydroxybenzoate_C7H6O3 [mitochondria] | several | - | - | -
Acetyl-CoA mitochondrial permease | Acetyl-CoA_C23H38N7O17P3S [mitochondria] ⇌ Acetyl-CoA_C23H38N7O17P3S [cytoplasm] | several | - | - | -
Homoisocitrate mitochondrial transport | Homoisocitrate_C7H10O7 [mitochondria] ⇌ Homoisocitrate_C7H10O7 [cytoplasm] | several | - | - | -
DNA michondrial permease | DNA [mitochondria] ⇌ DNA [cytoplasm] | several | - | - | -
RNA michondrial permease | RNA [mitochondria] ⇌ RNA [cytoplasm] | several | - | - | -
sn-Glycerol 3-phosphate mitochondrial transport | sn-Glycerol 3-phosphate_C3H9O6P [cytoplasm] ⇌ sn-Glycerol 3-phosphate_C3H9O6P [mitochondria] | several | - | - | -
2-acetolactate mitochondrial permease | 2-Acetolactate_C5H8O4 [mitochondria] ⇌ 2-Acetolactate_C5H8O4 [cytoplasm] | several | - | - | -
O-acetyl-L-homoserine mitochondrial permease | O-Acetyl-L-homoserine_C6H11NO4 [cytoplasm] ⇌ O-Acetyl-L-homoserine_C6H11NO4 [mitochondria] | several | - | - | -
L-homoserine mitochondrial permease | L-Homoserine_C4H9NO3 [mitochondria] ⇌ L-Homoserine_C4H9NO3 [cytoplasm] | several | - | - | -
Sulfur mitochondrial transport | Sulfur_S [cytoplasm] ⇌ Sulfur_S [mitochondria] | several | - | - | -
Acyl-carrier protein mitochondrial transport | Acyl-carrier protein_HSR [cytoplasm] ⇌ Acyl-carrier protein_HSR [mitochondria] | several | - | - | -
trasn,trans,cis-Geranylgeranyl diphosphate mitochondrial transport | trasn,trans,cis-Geranylgeranyl diphosphate [cytoplasm] ⇌ trasn,trans,cis-Geranylgeranyl diphosphate [mitochondria] | several | - | - | -
3-Methyl-2-oxobutanoic acid mitochondrial transport | 3-Methyl-2-oxobutanoic acid_C5H8O3 [mitochondria] ⇌ 3-Methyl-2-oxobutanoic acid_C5H8O3 [cytoplasm] | several | - | - | -
Acetoacetyl-CoA mitochondrial transport | Acetoacetyl-CoA_C25H40N7O18P3S [mitochondria] → Acetoacetyl-CoA_C25H40N7O18P3S [cytoplasm] | several | - | - | -
5,10-methenyltetrahydrofolate mitochondrial permease | 5,10-Methenyltetrahydrofolate_C20H22N7O6 [cytoplasm] ⇌ 5,10-Methenyltetrahydrofolate_C20H22N7O6 [mitochondria] | several | - | - | -
(S)-3-Methyl-2-oxopentanoic acid mitochondrial transport | (S)-3-Methyl-2-oxopentanoic acid_C6H10O3 [mitochondria] ⇌ (S)-3-Methyl-2-oxopentanoic acid_C6H10O3 [cytoplasm] | several | - | - | -
(S)-1-Pyrroline-5-carboxylate mitochondrial transport | (S)-1-Pyrroline-5-carboxylate_C5H7NO2 [mitochondria] ⇌ (S)-1-Pyrroline-5-carboxylate_C5H7NO2 [cytoplasm] | several | - | - | -
formyltetrahydrofolate mitochondrial permease | 10-Formyltetrahydrofolate_C20H23N7O7 [cytoplasm] ⇌ 10-Formyltetrahydrofolate_C20H23N7O7 [mitochondria] | several | - | - | -
4-Methyl-2-oxopentanoate mitochondrial transport | 4-Methyl-2-oxopentanoate_C6H10O3 [cytoplasm] ⇌ 4-Methyl-2-oxopentanoate_C6H10O3 [mitochondria] | several | - | - | -
orotate mitochondrial permease | Orotate_C5H4N2O4 [cytoplasm] ⇌ Orotate_C5H4N2O4 [mitochondria] | several | - | - | -
L-Valine mitochondrial permease | L-Valine_C5H11NO2 [cytoplasm] ⇌ L-Valine_C5H11NO2 [mitochondria] | several | - | PAS_chr3_0434 | -
L-aspartate mitochondrial permease | L-Glutamate_C5H9NO4 [mitochondria] + L-Aspartate_C4H7NO4 [cytoplasm] ⇌ L-Glutamate_C5H9NO4 [cytoplasm] + L-Aspartate_C4H7NO4 [mitochondria] | several | - | PAS_chr3_0434 or PAS_chr4_0592 | -
L-cysteine mitochondrial permease | L-Cysteine_C3H7NO2S [cytoplasm] ⇌ L-Cysteine_C3H7NO2S [mitochondria] | several | - | PAS_chr3_0434 | -
L-glutamine mitochondrial permease | L-Glutamine_C5H10N2O3 [cytoplasm] ⇌ L-Glutamine_C5H10N2O3 [mitochondria] | several | - | PAS_chr3_0434 | -
L-tryptophan mitochondrial permease | L-Tryptophan_C11H12N2O2 [cytoplasm] ⇌ L-Tryptophan_C11H12N2O2 [mitochondria] | several | - | PAS_chr3_0434 | -
L-tyrosine mitochondrial permease | L-Tyrosine_C9H11NO3 [cytoplasm] ⇌ L-Tyrosine_C9H11NO3 [mitochondria] | several | - | PAS_chr3_0434 | -
L-asparagine mitochondrial permease | L-Asparagine_C4H8N2O3 [cytoplasm] ⇌ L-Asparagine_C4H8N2O3 [mitochondria] | several | - | PAS_chr3_0434 | -
L-methionine mitochondrial permease | L-Methionine_C5H11NO2S [cytoplasm] ⇌ L-Methionine_C5H11NO2S [mitochondria] | several | - | PAS_chr3_0434 | -
Nicotinamine Mitochondrial permease | Protoporphyrinogen IX_C34H40N4O4 [cytoplasm] ⇌ Protoporphyrinogen IX_C34H40N4O4 [mitochondria] | several | - | - | -
Nicotinamine Mitochondrial permease | Nicotinamide_C6H6N2O [cytoplasm] ⇌ Nicotinamide_C6H6N2O [mitochondria] | several | - | - | -
dGTP Mitochondrial permease | dGTP_C10H16N5O13P3 [cytoplasm] ⇌ dGTP_C10H16N5O13P3 [mitochondria] | several | - | - | -
dATP Mitochondrial permease | dATP_C10H16N5O12P3 [cytoplasm] ⇌ dATP_C10H16N5O12P3 [mitochondria] | several | - | - | -
Glutathione disulfide Mitochondrial permease | Glutathione disulfide_C20H32N6O12S2 [cytoplasm] ⇌ Glutathione disulfide_C20H32N6O12S2 [mitochondria] | several | - | - | -
dCTP Mitochondrial permease | dCTP_C9H16N3O13P3 [cytoplasm] ⇌ dCTP_C9H16N3O13P3 [mitochondria] | several | - | - | -
dTTP mitochondrial peremease | dTTP_C10H17N2O14P3 [cytoplasm] ⇌ dTTP_C10H17N2O14P3 [mitochondria] | several | - | - | -
Acyl-carrier protein mitochondrial transport | Acyl-carrier protein_HSR [cytoplasm] → Acyl-carrier protein_HSR [mitochondria] | several | - | - | -
Hydrogen sulfide mitochondrial permease | Hydrogen sulfide_H2S [mitochondria] ⇌ Hydrogen sulfide_H2S [cytoplasm] | several | - | - | -
(R)-2,3-Dihydroxy-3-methylpentanoate mitochondrial transport | (R)-2,3-Dihydroxy-3-methylpentanoate_C6H12O4 [mitochondria] ⇌ (R)-2,3-Dihydroxy-3-methylpentanoate_C6H12O4 [cytoplasm] | several | - | - | -

Genes: PAS_chr3_0177, PAS_chr1-4_0420, PAS_chr3_0769, PAS_chr1-4_0423, PAS_chr4_0210, PAS_chr3_0069, PAS_chr3_0434, PAS_chr2-1_0530, PAS_chr3_0100, PAS_chr4_0877, PAS_chr3_0036, PAS_chr1-1_0402, PAS_chr1-1_0401, PAS_chr2-1_0166, PAS_chr1-4_0615, PAS_chr3_0429, PAS_chr4_0688, PAS_chr3_0756, PAS_chr3_0040, PAS_chr1-1_0081, PAS_chr1-3_0250, PAS_chr2-1_0419, PAS_chr3_0099, PAS_chr4_0592, PAS_chr3_0255

Subsystem: Mitochondrial transport